A lipid-related gene of Arabidopsis thaliana (LIPID MAPS Proteome Database).

EC Number: 3.1.1.-
Similarity: Belongs to the 'GDSL' lipolytic enzyme family. {ECO:0000305}.
Subcellular Location: Secreted {ECO:0000305}.
BioCyc pathways: sinapate ester biosynthesis
GO function: hydrolase activity, acting on ester bonds (IEA)
GO process: lipid catabolic process (IEA)
GO component: extracellular region (IEA)
Domains: Lipase, GDSL

Together, these records describe AT1G28640, GDSL esterase/lipase (Arabidopsis thaliana).